EC 3.1.13.4: poly(A)-specific ribonuclease (BRENDA) (part 4 of 4)
Reaction: exonucleolytic cleavage of poly(A) to 5'-AMP

Ishikawa, H.; Yoshikawa, H.; Izumikawa, K.; Miura, Y.; Taoka, M.; Nobe, Y.; Yamauchi, Y.; Nakayama, H.; Simpson, R.J.; Isobe, T.; Takahashi, N. Poly(A)-specific ribonuclease regulates the processing of small-subunit rRNAs in human cells (2017), Nucleic Acids Res., 45, 3437-3447 .
Organisms: Homo sapiens
Protein: PARN (O95453)
Natural substrates and products: 18S-E pre-rRNA + H2O -> ?
Function: malfunction (knockdown of PARN or exogenous expression of an enzyme-dead PARN mutant (D28A) accumulates 18S-E in both the cytoplasm and nucleus. Expression of D28A accumulates 18S-E in Bystin-associated pre-40S particles. RNase H-based fragmentation analysis and 3'-sequence analysis of 18S-E species present in cells expressing wild-type PARN or D28A, overview); physiological function (poly(A)-specific ribonuclease regulates the processing of small-subunit rRNAs in human cells, poly(A)-specific ribonuclease (PARN) participates in steps leading to 18S-E maturation in human cells. Ribosome biogenesis occurs successively in the nucleolus, nucleoplasm, and cytoplasm. Maturation of the ribosomal small subunit is completed in the cytoplasm by incorporation of a particular class of ribosomal proteins and final cleavage of 18S-E pre-rRNA (18S-E). The enzymatic activity of PARN is necessary for the release of 18S-E from Bystin-associated pre-40S particles. PARN degrades the extended regions encompassing nucleotides 5-44 at the 3' end of mature 18S rRNA)
Localisation: PARN, as a component of the pre-40S particle, pulls down with the pre-ribosome factor LTV1 or Bystin. PARN is a constitutive component of the Bystin-associated pre-40S particle
Variants: D28A (site-directed mutagenesis, catalytically inactive mutant, phenotype, overview)
Names used: PARN

Montellese, C.; Montel-Lehry, N.; Henras, A.K.; Kutay, U.; Gleizes, P.E.; ODonohue, M.F. Poly(A)-specific ribonuclease is a nuclear ribosome biogenesis factor involved in human 18S rRNA maturation (2017), Nucleic Acids Res., 45, 6822-6836 .
Organisms: Homo sapiens
Protein: PARN (O95453)
Substrates and products: 18S-E pre-rRNA + H2O -> ? (different 18S-E pre-rRNAs); enzyme PARN performs exonucleolytic trimming of 18S-E pre-rRNA, and PARN can process the corresponding ITS1 RNA fragment in vitro
Metals and ions: Mg2+ (required)
Function: malfunction (knocking down ribosome biogenesis factors (RBFs) involved in the large subunit pathway (LSG1 and eIF6) has no effect on PARN localization. Co-depletion of PARN and NOB1 yields a much stronger accumulation of 18S-EFL species than the sole knockdown of PARN. This suggests that NOB1 can also cleave untrimmed 18S-E pre-rRNAs, albeit less efficiently. In accordance with this assumption, overexpression of NOB1 in PARN-depleted cells leads to a decreased amount of 18S-EFL pre-rRNA); metabolism (the enzyme plays a role in mRNA catabolism and in exonucleolytic trimming of 18S-E pre-rRNA); physiological function (poly(A)-specific ribonuclease is a nuclear ribosome biogenesis factor involved in human 18S rRNA maturation. The enzyme supports the processing of different types of non-coding RNAs including telomerase RNA. PARN is part of the enzymatic machinery that matures the human 18S ribosomal RNA (rRNA). PARN is required for 40S ribosomal subunit production. Function of PARN in exonucleolytic trimming of 18S-E pre-rRNA. A number of nucleolar 40S-specific ribosome biogenesis factors (RBFs), including ENP1, DIM2, RRP12, LTV1 and TSR1, accompany pre-40S particles from the nucleolus via the nucleoplasm to the cytosol. Like shuttling nucleolar RBFs, PARN redistributes from the nucleolus to the nucleoplasm upon inhibition of pre-40S particle export by leptomycin B. PARN is coupled to a poly(A) polymerase for processing of the 18S-E pre-rRNA. PARN is primarily involved in pre-rRNA processing, not in quality control)
Localisation: PARN co-purifies with 40S subunit precursors; nucleolus (nucleolar steady-state localization); nucleus (PARN occurs in the nucleus, upstream of the final endonucleolytic cleavage by the endonuclease NOB1 in the cytoplasm)
Variants: H377A (site-directed mutagenesis, catalytic inactive mutant); enzyme knockout by siRNA in HeLa cells
pH optimum: 7.5 (assay at)
Temperature optimum: 30 °C (assay at)
Cloning: gene PARN, recombinant expression of His-tagged wild-type and mutant enzymes in Escherichia coli strain Rosetta
Purification: recombinant His-tagged wild-type and mutant enzymes from Escherichia coli strain Rosetta by nickel affinity tandem chromatography and anion exchange chromatography
Names used: PARN

Lee, D.; Park, D.; Park, J.; Kim, J.; Shin, C. Poly(A)-specific ribonuclease sculpts the 3' ends of microRNAs (2019), RNA, 25, 388-405 .
Organisms: Homo sapiens
Protein: PARN (O95453)
Natural substrates and products: miR-362-5p + H2O -> ? (miR-362-5p is defined by DROSHA and DICER to 26 nt in length)
Substrates and products: miR-362-5p + H2O -> ? (a mammalian miRNA whose precursor contains a relatively large bulge compared with other premiRNAs. Primer extension analysis of miR-362-5p)
Metals and ions: Mg2+ (required)
Function: evolution (PARN is a member of the DEDD family of 3'-to-5' exonucleases with a marked nucleotide preference towards A); malfunction (AGO-APP from parental or PARN knockout cells enrich the miRNAs to a similar extent, without altering the overall length distribution of the miRNA isoforms, suggesting that PARN-mediated trimming does not affect the interaction of miRNAs with AGO proteins); metabolism (3' ends of metazoan microRNAs (miRNAs) are initially defined by the RNase III enzymes during maturation, but subsequently experience extensive modifications by several enzymatic activities. For example, terminal nucleotidyltransferases (TENTs) elongate miRNAs by adding one or a few nucleotides to their 3' ends, which occasionally leads to differential regulation of miRNA stability or function. Poly(A)-specific ribonuclease (PARN) forms the 3' ends of miRNAs in human cells); mechanisms of PARN-mediated miRNA shortening; physiological function (poly(A)-specific ribonuclease (PARN) forms the 3' ends of miRNAs in human cells. PARN digests the 3' extensions of miRNAs that are derived from the genome or attached by TENTs, thereby effectively reducing the length of miRNAs. PARN-mediated shortening has little impact on miRNA stability, suggesting that this process likely operates to finalize miRNA maturation, rather than to initiate miRNA decay. PARN-mediated shortening is pervasive across most miRNAs and appears to be a conserved mechanism contributing to the 3' end formation of vertebrate miRNAs. PARN has the unique ability to interact with the 7-methylguanosine cap of mRNAs. Enzyme PARN functions as a trimmer to digest the genome-encoded 3' extensions of miRNAs, and PARN shapes the 3' ends of microRNAs as a de-tailor to erase or reduce the size of untemplated nucleotide additions. PARN emerges as a miR-362-5p trimmer in vitro and in vivo, and as general miRNA trimmer)
Localisation: cytoplasm
Source tissue: HEK-293T cell; HeLa-S3 cell
Variants: generation of PARN knockout cells by CRISPR/Cas9-mediated gene knockout. Complementation of PARN activity restores the normal isoform ratio of miR-362-5p in HEK-293T cells
pH optimum: 7.4 (assay at)
Temperature optimum: 25-37 °C (assay at)
Names used: PARN

Godwin, A.; Kojima, S.; Green, C.; Wilusz, J. Kiss your tail goodbye The role of PARN, Nocturnin, and Angel deadenylases in mRNA biology (2013), Biochim. Biophys. Acta, 1829, 571-579 .
Organisms: Homo sapiens, Mus musculus
Protein: PARN (O95453) [Homo sapiens]; Noct (O35710), Parn (Q8VDG3) [Mus musculus]
Function: malfunction (Noc knock-out (Noc-/-) mice exhibit no obvious abnormalities in development or reproduction, however, they exhibit striking metabolic phenotypes when fed a High-Fat Diet (HFD). This diet causes wild-type mice to become obese, but the Noc-/- mice remain lean although they do not exhibit increased activity or reduced food intake) [Mus musculus]; physiological function (PARN, nocturnin and Angel are three of the multiple deadenylases that have been described in eukaryotic cells. While each of these enzymes appears to target poly(A) tails for shortening and influence RNA gene expression levels and quality control, the enzymes differ in terms of enzymatic mechanisms, regulation and biological impact. Nocturnin functions in adipogenesis and lipid metabolism) [Mus musculus]; physiological function (PARN, nocturnin and Angel are three of the multiple deadenylases that have been described in eukaryotic cells. While each of these enzymes appears to target poly(A) tails for shortening and influence RNA gene expression levels and quality control, the enzymes differ in terms of enzymatic mechanisms, regulation and biological impact. PARN plays a role in early development, DNA damage and possibly cancer) [Homo sapiens, Mus musculus]
Expression: up-regulated (nocturin deadenylase shows rhythmic expression under circadian control. It is rapidly induced in response to serum shock, LPS and other stimuli) [Mus musculus]
Names used: PARN [Homo sapiens, Mus musculus]

Baggs, J.E.; Green, C.B. Nocturnin, a deadenylase in Xenopus laevis retina a mechanism for posttranscriptional control of circadian-related mRNA (2003), Curr. Biol., 13, 189-198 .
Organisms: Xenopus laevis
Protein: noct (P79942), parn (Q90ZA1)
Substrates and products: mRNA-poly(A) + H2O -> ? (nocturnin removes the poly(A) tail from a synthetic RNA substrate in a process known as deadenylation. It specifically degrades the 3' poly(A) tail); mRNA-poly(A) + H2O -> 5'-AMP + ?
Metals and ions: Mg2+ (nocturnin nuclease activity is magnesium dependent)
Inhibitors (-): EDTA
Function: physiological function (while nocturnin is rhythmically expressed in the cytoplasm of the retinal photoreceptor cells, the only other described vertebrate deadenylase, PARN, is constitutively present in most retinal cells, including the photoreceptors. The distinct spatial and temporal expression of nocturnin and PARN suggests that there may be specific mRNA targets of each deadenylase); physiological function (while nocturnin is rhythmically expressed in the cytoplasm of the retinal photoreceptor cells, the only other described vertebrate deadenylase, PARN, is constitutively present in most retinal cells, including the photoreceptors. The distinct spatial and temporal expression of nocturnin and PARN suggests that there may be specific mRNA targets of each deadenylase. Since deadenylation regulates mRNA decay and/or translational silencing, it is proposed that nocturnin deadenylates clock-related transcripts in a novel mechanism for posttranscriptional regulation in the circadian clock or its outputs)
Expression: up-regulated (nocturnin is rhythmically expressed in the cytoplasm of the retinal retina photoreceptor cells, with peak mRNA levels in the early night)
Localisation: cytoplasm (nocturnin is expressed in the cytoplasm of rod and cone photoreceptor cells)
Source tissue: photoreceptor cell (expression of nocturnin mRNA is confined to the clock-containing photoreceptor cell layer within the retina); retina; retina (constitutively present in most retinal cell)
Cloning: expression in Escherichia coli BL21 (DE3)
Names used: PARN

Stubblefield, J.J.; Terrien, J.; Green, C.B. Nocturnin at the crossroads of clocks and metabolism (2012), Trends Endocrinol. Metab., 23, 326-333 .
Organisms: Mus musculus
Protein: Noct (O35710)
Natural substrates and products: mRNA-poly(A) + H2O -> ? (the enzyme is involved in the removal of polyA tails from mRNAs)
Function: malfunction (mice lacking the Noc gene display resistance to diet-induced obesity and hepatic steatosis, due in part to reduced lipid trafficking in the small intestine); physiological function (the enzyme is involved in the removal of polyA tails from mRNAs. Noc is a potential key post-transcriptional mediator in the circadian control of many metabolic processes. It appears to play important roles in other tissues and has been implicated in lipid metabolism, adipogenesis, glucose homeostasis, inflammation and osteogenesis)